Pathway figure: Model of TOP mRNA regulation in response to ribosomal stress
Paper: Ribosomal stress activates eEF2K–eEF2 pathway causing translation elongation inhibition and recruitment of Terminal Oligopyrimidine (TOP) mRNAs on polysomes. Angelo Gismondi, et al. Nucleic Acids Res. 2014 Nov 10;42(20):12668-12680. PMC4227798, F7
Automatic matches of the figure's words to Homo sapiens gene names (unchecked): MAPKAP1, MTOR, RICTOR, MLST8, PIM1, LONP1, APP, AAAS, AAA1, THOP1, LINC00273, TOP1, TOP1MT, TOP3A, TOP3B, TOP2A, TOP2B, EEF2

Caption: Model of TOP mRNA regulation in response to ribosomal stress. TOP mRNAs are poorly translated (compared to non-TOP mRNAs) and thus partly non-utilized because they are ‘weak’ competitors for translation initiation. In response to ribosomal stress, eEF2 is phosphorylated and the elongation rate is reduced. As a consequence, competition at elongation is reduced, and some of the unused TOP mRNAs are recruited into polysomes whereas more efficient non-TOP mRNAs cannot be recruited because they were already fully utilized. Therefore the synthesis of TOP mRNA-encoded proteins is maintained approximately constant (the recruitment roughly compensates the decrease of elongation rate) whereas the synthesis of other cellular proteins is reduced.
